Organism: Tropheryma whipplei (strain Twist) (Whipple's bacillus)

Sub-pathway: 1-deoxy-D-xylulose 5-phosphate from D-glyceraldehyde 3-phosphate and pyruvate
Step 1 of 1: 1-deoxy-D-xylulose-5-phosphate synthase, gene dxs (TWT_484), UniProt Q83G46, EC 2.2.1.7
  D-glyceraldehyde 3-phosphate + pyruvate + H(+) = 1-deoxy-D-xylulose 5-phosphate + CO2 [RHEA:12605]
  Cofactors: Mg(2+), thiamine diphosphate
  Evidence for the pathway: by sequence model

Pathway: 1-deoxy-D-xylulose 5-phosphate biosynthesis (metabolic intermediate biosynthesis) in Tropheryma whipplei (strain Twist) (Whipple's bacillus).
